Fahd2a (MGI:MGI:1915376)
GO-CAM causal activity model. Organism: Mus musculus.

Other statements:
- Fahd2a (located in mitochondrion) [high throughput direct assay: PMID 18614015]